Organism: Koribacter versatilis (strain Ellin345)

Sub-pathway: CoA from (R)-pantothenate
Step 1 of 5: Type III pantothenate kinase, gene coaX (Acid345_0136), UniProt Q1IVF9, EC 2.7.1.33
  (R)-pantothenate + ATP = (R)-4'-phosphopantothenate + ADP + H(+) [RHEA:16373]
  Cofactors: NH4(+), K(+)
  Location: Cytoplasm
  Evidence for the pathway: by sequence model

Pathway: coenzyme A biosynthesis (cofactor biosynthesis) in Koribacter versatilis (strain Ellin345).
